cis-3-alkyl-4-acyloxetan-2-one decarboxylase
KEGG ortholog K22318
Symbol: oleB
EC: 4.1.1.114

## Reactions catalysed
cis-3-Alkyl-4-alkyloxetan-2-one <=> cis-Alkene + CO2 (R12257)

## Functional classification
KEGG Orthology (KO) > Not Included in Pathway or Brite > Unclassified: metabolism > Enzymes with EC numbers
Enzymes > 4. Lyases > 4.1  Carbon-carbon lyases > 4.1.1  Carboxy-lyases > 4.1.1.114  cis-3-alkyl-4-alkyloxetan-2-one decarboxylase

## Cross-references
COG: COG0596

## References
Sukovich DJ et al. Structure, function, and insights into the biosynthesis of a head-to-head hydrocarbon in Shewanella oneidensis strain MR-1. Appl Environ Microbiol 76:3842-9 (2010) PMID:20418444
Christenson JK et al. Active Multienzyme Assemblies for Long-Chain Olefinic Hydrocarbon Biosynthesis. J Bacteriol 199:e00890-16 (2017) PMID:28223313
